ca6 (ZFIN:ZDB-GENE-030131-7091)
GO-CAM causal activity model. Organism: Danio rerio.

Annotated activities:
- ca6 has carbonate dehydratase activity [PMID 29230365]
- ca6 acts causally upstream of or within swimming behavior [PMID 29230365]
Other statements:
- ca6 (located in cell surface) [PMID 29230365]